FCER2
Organism: Homo sapiens
Protein name: Low affinity immunoglobulin epsilon Fc receptor

Ligands in cell-cell communication lists:
- CDH2 (Cadherin-2): listed by CellPhoneDB v5; Adhesion by Cadherin; ligand-receptor
- CR2 (Complement receptor type 2): listed by ConnectomeDB2025; most lists have ligand and receptor the other way round; PMID 1386409
- Calcium: listed by MetaLinksDB; metabolite binding; score 800
- Citric acid: listed by MetaLinksDB; metabolite binding; score 502
- D-Mannose: listed by MetaLinksDB; metabolite binding; score 800
- Glycerol: listed by MetaLinksDB; metabolite binding; score 817
- Polyethylene glycol: listed by MetaLinksDB; metabolite binding; score 824
- Sodium: listed by MetaLinksDB; metabolite binding; score 502
- Sulfate: listed by MetaLinksDB; metabolite binding; score 800
- Trehalose: listed by MetaLinksDB; metabolite binding; score 502